Carotegrast methyl (JAN)
KEGG drug D09799
Also called: Carogra (TN)

## Properties
  Formula: C28H26Cl2N4O5
  Exact mass: 568.1280
  Mol weight: 569.43

## Efficacy
  Antiasthmatic, Integrin alpha 4 inhibitor

## Targets
  ITGA4/ITGB1
  ITGA4/ITGB7

## Pathways of the targets
  Cell adhesion molecule (CAM) interaction (hsa04514)
  Leukocyte transendothelial migration (hsa04670)
  Intestinal immune network for IgA production (hsa04672)

## Metabolism
  Transporter: SLCO1B1, SLCO1B3

## Interactions
  CYP inhibition: CYP3A4

## Class
  Metabolizing enzyme inhibitor
  DG02852  CYP3A/CYP3A4 inhibitor
  DG01522  CYP3A4 inhibitor
  Transporter substrate
  DG02856  SLCO1B1 substrate
  DG02932  SLCO1B3 substrate

## Classification
  Therapeutic category of drugs in Japan > 2  Agents affecting individual organs > 23  Digestive organ agents > 239  Miscellaneous > 2399  Others
  Drug groups > Metabolizing enzyme inhibitor > DG02852  CYP3A/CYP3A4 inhibitor > DG01522  CYP3A4 inhibitor
  Drug groups > Transporter substrate > DG02856  SLCO1B1 substrate
  Drug groups > Transporter substrate > DG02932  SLCO1B3 substrate
  Target-based classification of drugs > Cell surface molecules and ligands > Cell adhesion molecules: other families > Integrins > ITGA4/ITGB1
  Target-based classification of drugs > Cell surface molecules and ligands > Cell adhesion molecules: other families > Integrins > ITGA4/ITGB7
  New drug approvals in Japan [br08318.html] > Drugs with new active ingredients
  New drug approvals in the USA, Europe and Japan [br08328.html] > Approval dates by FDA, EMA and PMDA
  Drug metabolizing enzymes and transporters [br08309.html] > Drug metabolizing enzymes
  Drug metabolizing enzymes and transporters [br08309.html] > Drug transporters

## Comment
  Therapeutic category: 2399
  Product: D09799<JP>

## Cross-references
  CAS: 401905-67-7
  PubChem: 124490539
  LigandBox: D09799
